Reaction: CPLX0-7605 (MNXM507126) + glyoxylate (MNXM69) = CPLX0-7606 (MNXM507127)
Not balanced or not checked.
Compounds:
- CPLX0-7605 (MNXM507126; seedM:cpd29117)
- glyoxylate (MNXM69; chebi:36655), C2HO3, charge -1, SMILES O=CC(=O)[O-]
- CPLX0-7606 (MNXM507127; seedM:cpd29118)

The same reaction in each source database:
- ModelSEED: Glyoxalate + CPLX0-7605 = CPLX0-7606

Names: RXN0-5239.c

Source identifiers: ModelSEED rxn28680
MetaNetX MNXR178441
